AMP biosynthesis via salvage pathway in Yersinia pseudotuberculosis serotype O:3 (strain YPIII)

Class: Purine metabolism

Sub-pathway: AMP from ADP
Step 1 of 1: Adenylate kinase, gene adk (YPK_3194), UniProt B1JHN1, EC 2.7.4.3
  AMP + ATP = 2 ADP [RHEA:12973]
  Location: Cytoplasm
  Evidence for the pathway: by sequence model

Sub-pathway: AMP from adenine
Step 1 of 1: Adenine phosphoribosyltransferase, gene apt (YPK_3199), UniProt B1JHN6, EC 2.4.2.7
  AMP + diphosphate = 5-phospho-alpha-D-ribose 1-diphosphate + adenine [RHEA:16609]
  Location: Cytoplasm
  Function: Catalyzes a salvage reaction resulting in the formation of AMP, that is energically less costly than de novo synthesis.
  Evidence for the pathway: by sequence model
